Relations of Homo sapiens ABCA1 in PhosphoSitePlus, through Pathway Commons

ABCA1 has its phosphorylation controlled by CSNK2A1 [PMID 15218032]; EGFR [PMID 12196520, 26494466]; PRKACA [PMID 12196520, 26494466].